Reaction: GDP-alpha-D-mannose:alpha-L-rhamnopyranosyl-(1->3)-alpha-D-galactopyranosyl-diphospho-ditrans,octacis-undecaprenol 4II-beta-mannosyltransferase (configuration inverting)
KEGG reaction R12745

Equation
GDP-D-mannose + G13156 <=> GDP + G13162

Enzymes
- GDP-Man:alpha-L-Rha-(1->3)-alpha-D-Gal-PP-Und beta-1,4-mannosyltransferase (EC 2.4.1.383)

Cross-references
- RHEA: 66963
